ADP-6''-oxo-D-glycero-alpha-D-galacto-heptose (cpd47511) in ModelSEED biochemistry

formula C17H23N5O16P2, charge -2, mass 615.34; SMILES Nc1ncnc2c1ncn2[C@@H]1O[C@H](COP(=O)([O-])OP(=O)([O-])O[C@H]2O[C@H](C(=O)CO)[C@H](O)[C@H](O)[C@H]2O)[C@@H](O)[C@H]1O; InChIKey WCIFRPRZMWLHOV-YQFBQSRDSA-L

Synonyms: C-6''-deamino-C-6''-oxo-ADP-destomic aldehyde

MetaCyc CPD-25594

Formed in:
- NADP + ADP-D-glycero-alpha-D-galacto-heptose <=> NADPH + H+ + ADP-6''-oxo-D-glycero-alpha-D-galacto-heptose (rxn59727)
Consumed in:
- L-Glutamate + ADP-6''-oxo-D-glycero-alpha-D-galacto-heptose <=> 2-Oxoglutarate + ADP-6''-amino-6''-deoxy-D-glycero-alpha-D-galacto-heptose (rxn58488)